Caption: Putative Kdo biosynthetic pathway in CroV and Fadolivirus (Mimiviridaefamily). The Kdo pathway follows the same path in bacteria and plants, and in silico analysis suggests that these two giant viruses encode all the enzymes required to produce this monosaccharide. The arrangement of the genes is given for CroV only (lower left part of the figure), and the arrows (in black) indicate the direction of the coding strand.
Paper: The Astounding World of Glycans from Giant Viruses. Immacolata Speciale, et al. Chem Rev. 2022 Oct 26;122(20):15717-15766. PMC9614988, F7
Pathway figure: Astounding World of Glycans from Giant Viruses
